Sequence Requirements for miR-424-5p Regulating and Function in Cancers
Sequence Requirements for miR-424-5p Regulating and Function in Cancers. Jiangying Xuan, et al. Int J Mol Sci. 2022 Apr;23(7):4037. PMC8999618, F2

In HCC, miR-424-5p can be regulated by upstream pathways and regulate downstream pathways. (i) XIST can increase the expression of miR-424-5p, which inhibits ATG14, inhibiting HCC proliferation and migration. (ii) The decrease in DLX6-AS1 can target miR-424-5p to inhibit the expression of WEE1, which inhibits HCC proliferation and migration. (iii) PVT1 inhibits the expression of miR-424-5p by regulating the p53 signaling pathway to promote HCC proliferation. (iv) LncRNAs, including MYLK-AS1, CDKN2B-AS1, and CAS9, can affect the expression of miR-424-5p to regulate HCC progression.

Possible Homo sapiens genes, matched automatically to the figure's text: XIST, ATG14, ATR, ATM, BRCA1, DLX6-AS1, WEE1, TP53, MYC, CDK2, MYT1, CDK4, PVT1, NDUFA13, MYLK-AS1, CDKN2B-AS1, VEGFA
Possible Mus musculus genes, matched automatically to the figure's text: Xist, Atg14, Atr, Atm, Brca1, Wee1, Myc, Cdk2, Myt1, Cdk4, Pvt1, Vegfa
